Pathway: GMP biosynthesis
Organism: Ectopseudomonas mendocina (strain ymp) (Pseudomonas mendocina)

Class: Purine metabolism

Sub-pathway: GMP from XMP (L-Gln route)
Step 1 of 1: GMP synthase [glutamine-hydrolyzing], gene guaA (Pmen_3485), UniProt A4XY17, EC 6.3.5.2
  XMP + L-glutamine + ATP + H2O = GMP + L-glutamate + AMP + diphosphate + 2 H(+) [RHEA:11680]
  Evidence for the pathway: by sequence model
